MNXR204186: reaction in the MetaNetX namespace

Reaction: Lysophosphatidic acid (homo sapiens) [side 1] = Lysophosphatidic acid (homo sapiens) [side 2]
Mass and charge balanced. Transport between compartments.
Compounds:
- Lysophosphatidic acid (homo sapiens) (MNXM734214; biggM:alpa_hs), C21H41O7P, charge 0, SMILES CCCCCCCC/C=C\CCCCCCCC(=O)OCC(O)COP(=O)(O)O

The same reaction in each source database:
- VMH ALPA_HStc: Lysophosphatidic Acid [peroxisome] => Lysophosphatidic Acid [cytosol]
